AMP biosynthesis via de novo pathway in Pseudomonas fluorescens (strain SBW25)

Class: Purine metabolism

Sub-pathway: AMP from IMP
Step 1 of 2: Adenylosuccinate synthetase, gene purA (PFLU_0525), UniProt C3KDW8, EC 6.3.4.4
  IMP + L-aspartate + GTP = N(6)-(1,2-dicarboxyethyl)-AMP + GDP + phosphate + 2 H(+) [RHEA:15753]
  Cofactors: Mg(2+)
  Location: Cytoplasm
  Function: Plays an important role in the de novo pathway of purine nucleotide biosynthesis. Catalyzes the first committed step in the biosynthesis of AMP from IMP.
  Evidence for the pathway: by sequence model
